Identification of G Protein-Coupled Receptors (GPCRs) in Primary Cilia and Their Possible Involvement in Body Weight Control - PMID:26053317 - KRC
Organism: Mus musculus
Type: Gene Ontology causal activity model

Activities:
1. activity of Ift80 [PMID 26053317]
   is causally upstream of or within step 3 (cilium assembly) [PMID 26053317]
   is causally upstream of, positive effect (+) step 2 (Prlhr activity) [PMID 26053317]

2. activity of Prlhr [PMID 26053317]
   occurs in: 9+0 non-motile cilium (part of glial cell (part of 3rd ventricle)) [PMID 26053317]
   is causally upstream of or within adult feeding behavior [PMID 26053317]

3. cilium assembly
   occurs in: arcuate nucleus [PMID 26053317]
   is causally upstream of, positive effect (+) adult feeding behavior [PMID 26053317]
Other statements:
- Arl13b (active in 9+0 non-motile cilium (part of 3rd ventricle)) [PMID 26053317]
- Arl13b (active in 9+0 non-motile cilium (part of ependymal cell (part of 3rd ventricle ependyma))) [PMID 26053317]
- Drd1 (active in 9+0 non-motile cilium (part of fibroblast)) [PMID 26053317]
- Drd2 (active in 9+0 non-motile cilium (part of fibroblast)) [PMID 26053317]
- Drd2 (located in Golgi apparatus (part of fibroblast)) [PMID 26053317]
- Drd5 (active in 9+0 non-motile cilium (part of fibroblast)) [PMID 26053317]
- Galr2 (active in 9+0 non-motile cilium (part of fibroblast)) [PMID 26053317]
- Galr3 (active in 9+0 non-motile cilium (part of fibroblast)) [PMID 26053317]
- Mchr1 (active in 9+0 non-motile cilium (part of fibroblast)) [PMID 26053317]
- Nmur1 (active in 9+0 non-motile cilium (part of fibroblast)) [PMID 26053317]
- Npffr1 (active in 9+0 non-motile cilium (part of fibroblast)) [PMID 26053317]
- Npy2r (active in 9+0 non-motile cilium (part of arcuate nucleus)) [PMID 26053317]
- Npy5r (active in 9+0 non-motile cilium (part of fibroblast)) [PMID 26053317]
- Prlhr (active in 9+0 non-motile cilium (part of 3rd ventricle)) [PMID 26053317]
- Prlhr (active in 9+0 non-motile cilium (part of fibroblast)) [PMID 26053317]
- Sstr3 (active in 9+0 non-motile cilium (part of fibroblast)) [PMID 26053317]

Gene products: Arl13b, Drd1, Drd2, Drd5, Galr2, Galr3, Ift80, Mchr1, Nmur1, Npffr1, Npy2r, Npy5r, Prlhr, Sstr3